MNXR162572: R Hydroxyacyl CoANADP oxidoreductase

Reaction: 3 oxo 5Z 8Z tetradec dienyl CoA (MNXM1091880) + NADPH (MNXM738702) = 3 hydroxy 5Z 8Z tetradecedienyl CoA (MNXM1092467) + NADP(+) (MNXM5)
Not balanced or not checked.
Compounds:
- 3 oxo 5Z 8Z tetradec dienyl CoA (MNXM1091880; biggM:3ohd58coa)
- NADPH (MNXM738702; chebi:57783), C21H26N7O17P3, charge -4, SMILES NC(=O)C1=CN([C@@H]2O[C@H](COP(=O)([O-])OP(=O)([O-])OC[C@H]3O[C@@H](N4C=NC5=C4N=CN=C5N)[C@H](OP(=O)([O-])[O-])[C@@H]3O)[C@@H](O)[C@H]2O)C=CC1
- 3 hydroxy 5Z 8Z tetradecedienyl CoA (MNXM1092467; biggM:R_3htd58coa)
- NADP(+) (MNXM5; chebi:58349), C21H25N7O17P3, charge -3, SMILES NC(=O)C1=CC=C[N+]([C@@H]2O[C@H](COP(=O)([O-])OP(=O)([O-])OC[C@H]3O[C@@H](N4C=NC5=C4N=CN=C5N)[C@H](OP(=O)([O-])[O-])[C@@H]3O)[C@@H](O)[C@H]2O)=C1

The same reaction in each source database:
- BiGG RHACOAR142 (R Hydroxyacyl CoANADP oxidoreductase): Nicotinamide adenine dinucleotide phosphate + 3 hydroxy  5Z 8Z  tetradecedienyl CoA = H+ + Nicotinamide adenine dinucleotide phosphate - reduced + 3 oxo  5Z 8Z  tetradec dienyl CoA
